A KEGG ortholog group

[Functional classification]
  KEGG Orthology (KO) > Brite Hierarchies > Protein families: genetic information processing > Chromosome and associated proteins
  Chromosome and associated proteins > Eukaryotic type > Centromeric chromatin formation proteins > Kinetochore proteins > Others

This ortholog is holliday junction recognition protein.
KEGG ortholog K26092
Symbol: HJURP

[Genes in model organisms]
  Homo sapiens (human): HJURP
  Mus musculus (house mouse): Hjurp
  Rattus norvegicus (rat): Hjurp

[References]
  Kato T et al. Activation of Holliday junction recognizing protein involved in the chromosomal stability and immortality of cancer cells. Cancer Res 67:8544-53 (2007) doi:10.1158/0008-5472.CAN-07-1307
